Text mining of the figure suggests these Homo sapiens genes: FER, CD86, CD80

Caption: Key components and mechanisms of action of ADCs: (A) ADC enhances immune component activity within the TME; (B) ADC mediates tumour cell killing via the ADCC pathway; (C) ADC induces tumour cell elimination through the ADCP pathway; (D) ADC triggers the necrotic death of tumour cells via the CDC pathway; (E) ADC blocks cell signalling transduction to inhibit tumour growth; (F) ADC is recognised and internalised, and the cytotoxic payloads are released into the TME; (G) The released cytotoxic load can cause apoptosis of surrounding tumour cells via the bystander pathway. Created with Biorender
Paper: Another power of antibody-drug conjugates: immunomodulatory effect and clinical applications. Ruotong Shi, et al. Front Immunol. 2025;16(NA). PMC12404974, F1
Pathway figure: Another power of antibody-drug conjugates: immunomodulatory effect and clinical applications
